Glycolipid biosynthesis in Homo sapiens (Human) (part 1 of 2)

Class: Glycolipid biosynthesis

Member: Lactosylceramide 4-alpha-galactosyltransferase, gene A4GALT, UniProt Q9NPC4, EC 2.4.1.228
  a beta-D-Gal-(1->4)-beta-D-Glc-(1<->1)-Cer(d18:1(4E)) + UDP-alpha-D-galactose => a globoside Gb3Cer (d18:1(4E)) + UDP + H(+) [RHEA:11924] PMID:10748143, PMID:22965229
  an N(4)-{beta-D-Gal-(1->4)-beta-D-GlcNAc-(1->2)-alpha-D-Man-(1->3)-[beta-D-Gal-(1->4)-beta-D-GlcNAc-(1->2)-alpha-D-Man-(1->6)]-beta-D-Man-(1->4)-beta-D-GlcNAc-(1->4)-beta-D-GlcNAc}-L-asparaginyl-[protein] + 2 UDP-alpha-D-galactose => an N(4)-{alpha-D-Gal-(1->4)-beta-D-Gal-(1->4)-beta-D-GlcNAc-(1->2)-alpha-D-Man-(1->3)-[alpha-D-Gal-(1->4)-beta-D-Gal-(1->4)-beta-D-GlcNAc-(1->2)-alpha-D-Man-(1->6)]-beta-D-Man-(1->4)-beta-D-GlcNAc-(1->4)-beta-D-GlcNAc}-L-asparaginyl-[protein] + 2 UDP + 2 H(+) [RHEA:84931] PMID:33460651
  a globoside Gb4Cer + UDP-alpha-D-galactose => a globoside NOR1 + UDP + H(+) [RHEA:56184] PMID:26773500, PMID:22965229
  a globoside Gb4Cer (d18:1(4E)) + UDP-alpha-D-galactose => a globoside NOR1 (d18:1(4E)) + UDP + H(+) [RHEA:48284] PMID:26773500
  a beta-D-galactosyl-(1->4)-beta-D-glucosyl-(1<->1)-ceramide + UDP-alpha-D-galactose => a globoside Gb3Cer + UDP + H(+) [RHEA:56572] PMID:10748143, PMID:26773500, PMID:22965229, PMID:29572228
  a beta-D-Gal-(1<->1')-ceramide + UDP-alpha-D-galactose => alpha-D-Gal-(1->4)-beta-D-Gal-(1<->1')-Cer + UDP + H(+) [RHEA:60044] PMID:10748143
  a beta-D-galactosyl-(1<->1')-N-acylsphing-4-enine + UDP-alpha-D-galactose => alpha-D-Gal-(1->4)-beta-D-Gal-(1<->1')-Cer(d18:1(4E)) + UDP + H(+) [RHEA:60060] PMID:10748143
  a neolactoside nLc4Cer + UDP-alpha-D-galactose => a neolactoside IV(4)-alpha-Gal-nLc4Cer + UDP + H(+) [RHEA:84923] PMID:26773500
  a neolactoside nLc4Cer(d18:1(4E)) + UDP-alpha-D-galactose => a neolactoside IV(4)-alpha-Gal-nLc4Cer(d18:1(4E)) + UDP + H(+) [RHEA:86959] PMID:26773500
  Location: Golgi apparatus membrane; Single-pass type II membrane protein
  Function: Glycosyltransferase involved in biosynthesis of P1, P(k) and the rare NOR antigens of P1PK histo-blood group system (PubMed:10747952, PubMed:10748143, PubMed:22965229, PubMed:26773500, PubMed:29572228, PubMed:33460651). Catalyzes the transfer of galactose from UDP-alpha-D-galactose in an alpha1,4 linkage to lactosylceramide/beta-D-galactosyl-(1->4)-beta-D-glucosyl-(1<->1)-ceramide(d18:1(4E)) to produce globotriaosylceramide/globoside Gb3Cer (d18:1(4E)), also known as P(k) antigen or CD77 (PubMed:10748143, PubMed:10747952, PubMed:26773500, PubMed:29572228, PubMed:22965229). Globoside Gb3Cer/P(k)/CD77 is a root structure in biosynthesis pathway of neutral glycosphingolipids of the globo-series. Broadly expressed in cell membranes of immune cells and other tissues, Gb3Cer/P(k)/CD77 antigen may participate in mechanisms that regulate cell-cell interactions and cell differentiation. In germinal center B cells, Gb3Cer/CD77 interacts with CD19 to drive centroblast-to-centrocyte transition, B cell receptor complex assembly and T follicular helper cell differentiation. In epithelium, Gb3Cer regulates CDH1/E-cadherin-dependent cell-cell adhesion counteracting epithelial-to-mesenchymal transition (By similarity) (PubMed:29572228). Synthesizes P1 glycan epitope (alpha-D-Gal-(1->4)-beta-D-Gal-(1->4)-GlcNAc-R) by transferring a galactose moiety to neolactoside nLc4 or to complex-type N-glycans (PubMed:26773500, PubMed:29572228, PubMed:33460651). Generates the rare NOR1 and NOR2 antigens which carry a Gal(alpha1->4)GalNAc terminal moiety and are both derived from Gb4Cer precursor (PubMed:22965229, PubMed:26773500, PubMed:33460651). Also able to transfer galactose to galactosylceramide/beta-D-Gal-(1<->1')-Cer (PubMed:10748143).
  Function: (Microbial infection) P1 and Pk antigens are targeted by Shiga toxins (also called verotoxins), as a way to enter the cell, inhibit protein synthesis and induce apoptosis.
  Evidence for the pathway: curator inference (PMID:10748143, PMID:22965229, PMID:26773500, PMID:29572228)
Member: N-acetylneuraminylgalactosylglucosyl-glucoside beta-1,4-N- acetylgalactosaminyltransferase 2, gene B4GALNT2, UniProt Q8NHY0, EC 2.4.1.165
  an N-acetyl-alpha-neuraminyl-(2->3)-beta-D-galactosyl derivative + UDP-N-acetyl-alpha-D-galactosamine => an N-acetyl-beta-D-galactosaminyl-(1->4)-[N-acetyl-alpha-neuraminyl-(2->3)]-beta-D-galactosyl derivative + UDP + H(+) [RHEA:81947] PMID:12678917, PMID:35409292
  a 3-O-{alpha-Neu5Ac-(2->3)-beta-D-Gal-(1->3)-[alpha-Neu5Ac-(2->6)]-alpha-D-GalNAc}-L-seryl-[protein] + UDP-N-acetyl-alpha-D-galactosamine => a 3-O-{[alpha-Neu5Ac-(2->3)]-beta-D-GalNAc-(1->4)-beta-D-Gal-(1->3)-[alpha-Neu5Ac-(2->6)]-alpha-D-GalNAc}-L-seryl-[protein] + UDP + H(+) [RHEA:81955] PMID:35409292
  a 3-O-{alpha-Neu5Ac-(2->3)-beta-D-Gal-(1->3)-[alpha-Neu5Ac-(2->6)]-alpha-D-GalNAc}-L-threonyl-[protein] + UDP-N-acetyl-alpha-D-galactosamine => a 3-O-{[alpha-Neu5Ac-(2->3)]-beta-D-GalNAc-(1->4)-beta-D-Gal-(1->3)-[alpha-Neu5Ac-(2->6)]-alpha-D-GalNAc}-L-threonyl-[protein] + UDP + H(+) [RHEA:81971] PMID:35409292
  a neolactoside IV(3)-alpha-NeuAc-nLc4Cer + UDP-N-acetyl-alpha-D-galactosamine => a neolactoside IV(4)-GalNAc,IV(3)-alpha-NeuAc-nLc4Cer + UDP + H(+) [RHEA:82011] PMID:16024623
  Location: [Isoform 1]: Golgi apparatus, trans-Golgi network membrane; Single-pass type II membrane protein. Cytoplasmic vesicle membrane; Single-pass type II membrane protein. [Isoform 2]: Golgi apparatus, trans-Golgi network membrane; Single-pass type II membrane protein
  Function: Beta-1,4 N-acetylgalactosaminyltransferase involved in the biosynthesis of Sd(a) histo-blood group antigen. Catalyzes the transfer of N-acetylgalactosamine (GalNAc) group in a beta-1,4-linkage from UDP-GalNAc to the galactose residue of NeuAcalpha2->3Gal-R to form Sd(a) glycan epitope GalNAcbeta1->4(NeuAcalpha2->3)Gal-R. The Sd(a) epitope is carried in O- and N-linked glycoproteins and glycolipids, including O-linked core 1 structures on GYPA/glycophorin, SLC4A1 and SLC29A1 in erythrocytes, N-linked glycans attached to the Tamm-Horsfall glycoprotein UMOD/uromodulin in renal fluids, O-linked core 3 glycans on mucins in colon and neolactosides in gastric mucosa (PubMed:12678917, PubMed:14688233, PubMed:16024623, PubMed:35409292). Confers protection against influenza A virus strains that attach to NeuAcalpha2->3-carrying host receptors. Modifies N-glycan chains on host receptors and prevents virus entry into cells (PubMed:28813663).
  Evidence for the pathway: curator inference (PMID:16024623)
Member: Beta-1,4-galactosyltransferase 1, gene B4GALT1, UniProt P15291, EC 2.4.1.-, 2.4.1.38, 2.4.1.22, 2.4.1.90, 2.4.1.275
  D-glucose + UDP-alpha-D-galactose => lactose + UDP + H(+) [RHEA:12404] PMID:16157350
  an N-acetyl-beta-D-glucosaminyl derivative + UDP-alpha-D-galactose => a beta-D-galactosyl-(1->4)-N-acetyl-beta-D-glucosaminyl derivative + UDP + H(+) [RHEA:22932] PMID:16157350, PMID:29133956, PMID:37632720, PMID:38321209
  N-acetyl-D-glucosamine + UDP-alpha-D-galactose => beta-D-galactosyl-(1->4)-N-acetyl-D-glucosamine + UDP + H(+) [RHEA:17745] PMID:16157350
  a beta-D-GlcNAc-(1->3)-beta-D-Gal-(1->4)-beta-D-Glc-(1<->1)-Cer(d18:1(4E)) + UDP-alpha-D-galactose => a neolactoside nLc4Cer(d18:1(4E)) + UDP + H(+) [RHEA:31499]
  a beta-D-glucosylceramide + UDP-alpha-D-galactose => a beta-D-galactosyl-(1->4)-beta-D-glucosyl-(1<->1)-ceramide + UDP + H(+) [RHEA:62552]
  a neolactoside IV(3)-beta-GlcNAc-nLc4Cer + UDP-alpha-D-galactose => a neolactoside nLc6Cer + UDP + H(+) [RHEA:62548]
  an N(4)-{beta-D-GlcNAc-(1->2)-alpha-D-Man-(1->3)-[beta-D-GlcNAc-(1->4)]-[beta-D-Gal-(1->4)-beta-D-GlcNAc-(1->2)-alpha-D-Man-(1->6)]-beta-D-Man-(1->4)-beta-D-GlcNAc-(1->4)-[alpha-L-Fuc-(1->6)]-beta-D-GlcNAc}-L-asparaginyl-[protein] + UDP-alpha-D-galactose => an N(4)-{beta-D-Gal-(1->4)-beta-D-GlcNAc-(1->2)-alpha-D-Man-(1->3)-[beta-D-GlcNAc-(1->4)]-[beta-D-Gal-(1->4)-beta-D-GlcNAc-(1->2)-alpha-D-Man-(1->6)]-beta-D-Man-(1->4)-beta-D-GlcNAc-(1->4)-[alpha-L-Fuc-(1->6)]-beta-D-GlcNAc}-L-asparaginyl-[protein] + UDP + H(+) [RHEA:83935] PMID:29133956
  an N(4)-{beta-D-GlcNAc-(1->2)-alpha-D-Man-(1->3)-[beta-D-Gal-(1->4)-beta-D-GlcNAc-(1->2)-alpha-D-Man-(1->6)]-beta-D-Man-(1->4)-beta-D-GlcNAc-(1->4)-[alpha-L-Fuc-(1->6)]-beta-D-GlcNAc}-L-asparaginyl-[protein] + UDP-alpha-D-galactose => an N(4)-{beta-D-Gal-(1->4)-beta-D-GlcNAc-(1->2)-alpha-D-Man-(1->3)-[beta-D-Gal-(1->4)-beta-D-GlcNAc-(1->2)-alpha-D-Man-(1->6)]-beta-D-Man-(1->4)-beta-D-GlcNAc-(1->4)-[alpha-L-Fuc-(1->6)]-beta-D-GlcNAc}-L-asparaginyl-[protein] + UDP + H(+) [RHEA:83939] PMID:29133956
  an N(4)-{beta-D-GlcNAc-(1->2)-alpha-D-Man-(1->3)-[beta-D-GlcNAc-(1->4)]-[beta-D-GlcNAc-(1->2)-alpha-D-Man-(1->6)]-beta-D-Man-(1->4)-beta-D-GlcNAc-(1->4)-[alpha-L-Fuc-(1->6)]-beta-D-GlcNAc}-L-asparaginyl-[protein] + UDP-alpha-D-galactose => an N(4)-{beta-D-Gal-(1->4)-beta-D-GlcNAc-(1->2)-alpha-D-Man-(1->3)-[beta-D-GlcNAc-(1->4)]-[beta-D-GlcNAc-(1->2)-alpha-D-Man-(1->6)]-beta-D-Man-(1->4)-beta-D-GlcNAc-(1->4)-[alpha-L-Fuc-(1->6)]-beta-D-GlcNAc}-L-asparaginyl-[protein] + UDP + H(+) [RHEA:83955] PMID:29133956
  an N(4)-{beta-D-GlcNAc-(1->2)-alpha-D-Man-(1->3)-[beta-D-GlcNAc-(1->2)-alpha-D-Man-(1->6)]-beta-D-Man-(1->4)-beta-D-GlcNAc-(1->4)-[alpha-L-Fuc-(1->6)]-beta-D-GlcNAc}-L-asparaginyl-[protein] + UDP-alpha-D-galactose => an N(4)-{beta-D-Gal-(1->4)-beta-D-GlcNAc-(1->2)-alpha-D-Man-(1->3)-[beta-D-GlcNAc-(1->2)-alpha-D-Man-(1->6)]-beta-D-Man-(1->4)-beta-D-GlcNAc-(1->4)-[alpha-L-Fuc-(1->6)]-beta-D-GlcNAc}-L-asparaginyl-[protein] + UDP + H(+) [RHEA:83959] PMID:29133956, PMID:38321209
  an N(4)-{beta-D-GlcNAc-(1->2)-alpha-D-Man-(1->3)-[beta-D-GlcNAc-(1->2)-alpha-D-Man-(1->6)]-beta-D-Man-(1->4)-beta-D-GlcNAc-(1->4)-[alpha-L-Fuc-(1->6)]-beta-D-GlcNAc}-L-asparaginyl-[protein] + UDP-alpha-D-galactose => an N(4)-{beta-D-GlcNAc-(1->2)-alpha-D-Man-(1->3)-[beta-D-Gal-(1->4)-beta-D-GlcNAc-(1->2)-alpha-D-Man-(1->6)]-beta-D-Man-(1->4)-beta-D-GlcNAc-(1->4)-[alpha-L-Fuc-(1->6)]-beta-D-GlcNAc}-L-asparaginyl-[protein] + UDP + H(+) [RHEA:83963] PMID:29133956, PMID:38321209
  N(4)-{beta-D-GlcNAc-(1->2)-alpha-D-Man-(1->3)-[beta-D-GlcNAc-(1->2)-alpha-D-Man-(1->6)]-beta-D-Man-(1->4)-beta-D-GlcNAc-(1->4)-beta-D-GlcNAc}-L-asparaginyl-[protein] + UDP-alpha-D-galactose => an N(4)-{beta-D-Gal-(1->4)-beta-D-GlcNAc-(1->2)-alpha-D-Man-(1->3)-[beta-D-GlcNAc-(1->2)-alpha-D-Man-(1->6)]-beta-D-Man-(1->4)-beta-D-GlcNAc-(1->4)-beta-D-GlcNAc}-L-asparaginyl-[protein] + UDP + H(+) [RHEA:83975] PMID:29133956, PMID:38321209
  an N(4)-{beta-D-GlcNAc-(1->2)-alpha-D-Man-(1->3)-[alpha-Neu5Ac-(2->6)-beta-D-Gal-(1->4)-beta-D-GlcNAc-(1->2)-alpha-D-Man-(1->6)]-beta-D-Man-(1->4)-beta-D-GlcNAc-(1->4)-[alpha-L-Fuc-(1->6)]-beta-D-GlcNAc}-L-asparaginyl-[protein] + UDP-alpha-D-galactose => an N(4)-{beta-D-Gal-(1->4)-beta-D-GlcNAc-(1->2)-alpha-D-Man-(1->3)-[alpha-Neu5Ac-(2->6)-beta-D-Gal-(1->4)-beta-D-GlcNAc-(1->2)-alpha-D-Man-(1->6)]-beta-D-Man-(1->4)-beta-D-GlcNAc-(1->4)-[alpha-L-Fuc-(1->6)]-beta-D-GlcNAc}-L-asparaginyl-[protein] + UDP + H(+) [RHEA:85259] PMID:37632720
  an N(4)-{beta-D-GlcNAc-(1->2)-alpha-D-Man-(1->3)-[alpha-Neu5Ac-(2->3)-beta-D-Gal-(1->4)-beta-D-GlcNAc-(1->2)-alpha-D-Man-(1->6)]-beta-D-Man-(1->4)-beta-D-GlcNAc-(1->4)-[alpha-L-Fuc-(1->6)]-beta-D-GlcNAc}-L-asparaginyl-[protein] + UDP-alpha-D-galactose => an N(4)-{beta-D-Gal-(1->4)-beta-D-GlcNAc-(1->2)-alpha-D-Man-(1->3)-[alpha-Neu5Ac-(2->3)-beta-D-Gal-(1->4)-beta-D-GlcNAc-(1->2)-alpha-D-Man-(1->6)]-beta-D-Man-(1->4)-beta-D-GlcNAc-(1->4)-[alpha-L-Fuc-(1->6)]-beta-D-GlcNAc}-L-asparaginyl-[protein] + UDP + H(+) [RHEA:85291] PMID:37632720
  an N(4)-{alpha-Neu5Ac-(2->3)-beta-D-Gal-(1->4)-beta-D-GlcNAc-(1->2)-alpha-D-Man-(1->3)-[beta-D-GlcNAc-(1->2)-alpha-D-Man-(1->6)]-beta-D-Man-(1->4)-beta-D-GlcNAc-(1->4)-[alpha-L-Fuc-(1->6)]-beta-D-GlcNAc}-L-asparaginyl-[protein] + UDP-alpha-D-galactose => an N(4)-{alpha-Neu5Ac-(2->3)-beta-D-Gal-(1->4)-beta-D-GlcNAc-(1->2)-alpha-D-Man-(1->3)-[beta-D-Gal-(1->4)-beta-D-GlcNAc-(1->2)-alpha-D-Man-(1->6)]-beta-D-Man-(1->4)-beta-D-GlcNAc-(1->4)-[alpha-L-Fuc-(1->6)]-beta-D-GlcNAc}-L-asparaginyl-[protein] + UDP + H(+) [RHEA:85271] PMID:37632720
  an N(4)-{beta-D-GlcNAc-(1->2)-alpha-D-Man-(1->3)-[beta-D-GlcNAc-(1->4)]-[alpha-Neu5Ac-(2->6)-beta-D-Gal-(1->4)-beta-D-GlcNAc-(1->2)-alpha-D-Man-(1->6)]-beta-D-Man-(1->4)-beta-D-GlcNAc-(1->4)-[alpha-L-Fuc-(1->6)]-beta-D-GlcNAc}-L-asparaginyl-[protein] + UDP-alpha-D-galactose => an N(4)-{beta-D-Gal-(1->4)-beta-D-GlcNAc-(1->2)-alpha-D-Man-(1->3)-[beta-D-GlcNAc-(1->4)]-[alpha-Neu5Ac-(2->6)-beta-D-Gal-(1->4)-beta-D-GlcNAc-(1->2)-alpha-D-Man-(1->6)]-beta-D-Man-(1->4)-beta-D-GlcNAc-(1->4)-[alpha-L-Fuc-(1->6)]-beta-D-GlcNAc}-L-asparaginyl-[protein] + UDP + H(+) [RHEA:85399] PMID:37632720
  an N(4)-{beta-D-GlcNAc-(1->2)-alpha-D-Man-(1->3)-[beta-D-GlcNAc-(1->4)]-[alpha-Neu5Ac-(2->3)-beta-D-Gal-(1->4)-beta-D-GlcNAc-(1->2)-alpha-D-Man-(1->6)]-beta-D-Man-(1->4)-beta-D-GlcNAc-(1->4)-[alpha-L-Fuc-(1->6)]-beta-D-GlcNAc}-L-asparaginyl-[protein] + UDP-alpha-D-galactose => an N(4)-{beta-D-Gal-(1->4)-beta-D-GlcNAc-(1->2)-alpha-D-Man-(1->3)-[beta-D-GlcNAc-(1->4)]-[alpha-Neu5Ac-(2->3)-beta-D-Gal-(1->4)-beta-D-GlcNAc-(1->2)-alpha-D-Man-(1->6)]-beta-D-Man-(1->4)-beta-D-GlcNAc-(1->4)-[alpha-L-Fuc-(1->6)]-beta-D-GlcNAc}-L-asparaginyl-[protein] + UDP + H(+) [RHEA:85387] PMID:37632720
  an N(4)-{alpha-Neu5Ac-(2->3)-beta-D-Gal-(1->4)-beta-D-GlcNAc-(1->2)-alpha-D-Man-(1->3)-[beta-D-GlcNAc-(1->4)]-[beta-D-GlcNAc-(1->2)-alpha-D-Man-(1->6)]-beta-D-Man-(1->4)-beta-D-GlcNAc-(1->4)-[alpha-L-Fuc-(1->6)]-beta-D-GlcNAc}-L-asparaginyl-[protein] + UDP-alpha-D-galactose => an N(4)-{alpha-Neu5Ac-(2->3)-beta-D-Gal-(1->4)-beta-D-GlcNAc-(1->2)-alpha-D-Man-(1->3)-[beta-D-GlcNAc-(1->4)]-[beta-D-Gal-(1->4)-beta-D-GlcNAc-(1->2)-alpha-D-Man-(1->6)]-beta-D-Man-(1->4)-beta-D-GlcNAc-(1->4)-[alpha-L-Fuc-(1->6)]-beta-D-GlcNAc}-L-asparaginyl-[protein] + UDP + H(+) [RHEA:85391] PMID:37632720
  N(4)-{beta-D-GlcNAc-(1->2)-alpha-D-Man-(1->3)-[alpha-D-Man-(1->3)-[alpha-D-Man-(1->6)]-alpha-D-Man-(1->6)]-beta-D-Man-(1->4)-beta-D-GlcNAc-(1->4)-beta-D-GlcNAc}-L-asparaginyl-[protein] + UDP-alpha-D-galactose => N(4)-{beta-D-Gal-(1->4)-beta-D-GlcNAc-(1->2)-alpha-D-Man-(1->3)-[alpha-D-Man-(1->3)-[alpha-D-Man-(1->6)]-alpha-D-Man-(1->6)]-beta-D-Man-(1->4)-beta-D-GlcNAc-(1->4)-beta-D-GlcNAc}-L-asparaginyl-[protein] + UDP + H(+) [RHEA:84127] PMID:36280670
  an N(4)-{beta-D-GlcNAc-(1->2)-alpha-D-Man-(1->3)-[beta-D-GlcNAc-(1->4)]-[alpha-Neu5Ac-(2->3)-beta-D-Gal-(1->4)-beta-D-GlcNAc-(1->2)-alpha-D-Man-(1->6)]-beta-D-Man-(1->4)-beta-D-GlcNAc-(1->4)-beta-D-GlcNAc}-L-asparaginyl-[protein] + UDP-alpha-D-galactose => an N(4)-{beta-D-Gal-(1->4)-beta-D-GlcNAc-(1->2)-alpha-D-Man-(1->3)-[beta-D-GlcNAc-(1->4)]-[alpha-Neu5Ac-(2->3)-beta-D-Gal-(1->4)-beta-D-GlcNAc-(1->2)-alpha-D-Man-(1->6)]-beta-D-Man-(1->4)-beta-D-GlcNAc-(1->4)-beta-D-GlcNAc}-L-asparaginyl-[protein] + UDP + H(+) [RHEA:85227]
  an N(4)-{beta-D-GlcNAc-(1->2)-alpha-D-Man-(1->3)-[beta-D-GlcNAc-(1->4)]-[alpha-Neu5Ac-(2->6)-beta-D-Gal-(1->4)-beta-D-GlcNAc-(1->2)-alpha-D-Man-(1->6)]-beta-D-Man-(1->4)-beta-D-GlcNAc-(1->4)-beta-D-GlcNAc}-L-asparaginyl-[protein] + UDP-alpha-D-galactose => an N(4)-{beta-D-Gal-(1->4)-beta-D-GlcNAc-(1->2)-alpha-D-Man-(1->3)-[beta-D-GlcNAc-(1->4)]-[alpha-Neu5Ac-(2->6)-beta-D-Gal-(1->4)-beta-D-GlcNAc-(1->2)-alpha-D-Man-(1->6)]-beta-D-Man-(1->4)-beta-D-GlcNAc-(1->4)-beta-D-GlcNAc}-L-asparaginyl-[protein] + UDP + H(+) [RHEA:85155]
  an N(4)-{alpha-Neu5Ac-(2->6)-beta-D-Gal-(1->4)-beta-D-GlcNAc-(1->2)-alpha-D-Man-(1->3)-[beta-D-GlcNAc-(1->4)]-[beta-D-GlcNAc-(1->2)-alpha-D-Man-(1->6)]-beta-D-Man-(1->4)-beta-D-GlcNAc-(1->4)-beta-D-GlcNAc}-L-asparaginyl-[protein] + UDP-alpha-D-galactose => an N(4)-{alpha-Neu5Ac-(2->6)-beta-D-Gal-(1->4)-beta-D-GlcNAc-(1->2)-alpha-D-Man-(1->3)-[beta-D-GlcNAc-(1->4)]-[beta-D-Gal-(1->4)-beta-D-GlcNAc-(1->2)-alpha-D-Man-(1->6)]-beta-D-Man-(1->4)-beta-D-GlcNAc-(1->4)-beta-D-GlcNAc}-L-asparaginyl-[protein] + UDP + H(+) [RHEA:85151]
  an N(4)-{beta-D-Gal-(1->4)-beta-D-GlcNAc-(1->2)-alpha-D-Man-(1->3)-[beta-D-GlcNAc-(1->4)]-[beta-D-GlcNAc-(1->2)-alpha-D-Man-(1->6)]-beta-D-Man-(1->4)-beta-D-GlcNAc-(1->4)-beta-D-GlcNAc}-L-asparaginyl-[protein] + UDP-alpha-D-galactose => an N(4)-{beta-D-Gal-(1->4)-beta-D-GlcNAc-(1->2)-alpha-D-Man-(1->3)-[beta-D-GlcNAc-(1->4)]-[beta-D-Gal-(1->4)-beta-D-GlcNAc-(1->2)-alpha-D-Man-(1->6)]-beta-D-Man-(1->4)-beta-D-GlcNAc-(1->4)-beta-D-GlcNAc}-L-asparaginyl-[protein] + UDP + H(+) [RHEA:85471]
  an N(4)-{alpha-Neu5Ac-(2->3)-beta-D-Gal-(1->4)-beta-D-GlcNAc-(1->2)-alpha-D-Man-(1->3)-[beta-D-GlcNAc-(1->4)]-[beta-D-GlcNAc-(1->2)-alpha-D-Man-(1->6)]-beta-D-Man-(1->4)-beta-D-GlcNAc-(1->4)-beta-D-GlcNAc}-L-asparaginyl-[protein] + UDP-alpha-D-galactose => an N(4)-{alpha-Neu5Ac-(2->3)-beta-D-Gal-(1->4)-beta-D-GlcNAc-(1->2)-alpha-D-Man-(1->3)-[beta-D-GlcNAc-(1->4)]-[beta-D-Gal-(1->4)-beta-D-GlcNAc-(1->2)-alpha-D-Man-(1->6)]-beta-D-Man-(1->4)-beta-D-GlcNAc-(1->4)-beta-D-GlcNAc}-L-asparaginyl-[protein] + UDP + H(+) [RHEA:85223]
  an N(4)-{beta-D-GlcNAc-(1->2)-alpha-D-Man-(1->3)-[alpha-D-Man-(1->6)]-beta-D-Man-(1->4)-beta-D-GlcNAc-(1->4)-beta-D-GlcNAc}-L-asparaginyl-[protein] + UDP-alpha-D-galactose => an N(4)-{beta-D-Gal-(1->4)-beta-D-GlcNAc-(1->2)-alpha-D-Man-(1->3)-[alpha-D-Man-(1->6)]-beta-D-Man-(1->4)-beta-D-GlcNAc-(1->4)-beta-D-GlcNAc}-L-asparaginyl-[protein] + UDP + H(+) [RHEA:84131] PMID:36280670
  N(4)-{beta-D-GlcNAc-(1->2)-alpha-D-Man-(1->3)-[beta-D-GlcNAc-(1->2)-alpha-D-Man-(1->6)]-beta-D-Man-(1->4)-beta-D-GlcNAc-(1->4)-beta-D-GlcNAc}-L-asparaginyl-[protein] + UDP-alpha-D-galactose => an N(4)-{beta-D-GlcNAc-(1->2)-alpha-D-Man-(1->3)-[beta-D-Gal-(1->4)-beta-D-GlcNAc-(1->2)-alpha-D-Man-(1->6)]-beta-D-Man-(1->4)-beta-D-GlcNAc-(1->4)-beta-D-GlcNAc}-L-asparaginyl-[protein] + UDP + H(+) [RHEA:83979] PMID:38321209
  an N(4)-{beta-D-GlcNAc-(1->2)-alpha-D-Man-(1->3)-[beta-D-Gal-(1->4)-beta-D-GlcNAc-(1->2)-alpha-D-Man-(1->6)]-beta-D-Man-(1->4)-beta-D-GlcNAc-(1->4)-beta-D-GlcNAc}-L-asparaginyl-[protein] + UDP-alpha-D-galactose => an N(4)-{beta-D-Gal-(1->4)-beta-D-GlcNAc-(1->2)-alpha-D-Man-(1->3)-[beta-D-Gal-(1->4)-beta-D-GlcNAc-(1->2)-alpha-D-Man-(1->6)]-beta-D-Man-(1->4)-beta-D-GlcNAc-(1->4)-beta-D-GlcNAc}-L-asparaginyl-[protein] + UDP + H(+) [RHEA:83983] PMID:38321209
  Cofactors: Mn(2+)
  Location: Golgi apparatus, Golgi stack membrane; Single-pass type II membrane protein. [Isoform Long]: Golgi apparatus, Golgi stack membrane; Single-pass type II membrane protein. Cell membrane; Single-pass type II membrane protein. Cell surface. Cell projection, filopodium. [Isoform Short]: Golgi apparatus, Golgi stack membrane; Single-pass type II membrane protein. [Processed beta-1,4-galactosyltransferase 1]: Secreted
  Evidence for the pathway: by similarity
Member: Beta-1,4-galactosyltransferase 4, gene B4GALT4, UniProt O60513, EC 2.4.1.-, 2.4.1.275, 2.4.1.90
  N-acetyl-D-glucosamine + UDP-alpha-D-galactose => beta-D-galactosyl-(1->4)-N-acetyl-D-glucosamine + UDP + H(+) [RHEA:17745] PMID:9792633
  a beta-D-GlcNAc-(1->3)-beta-D-Gal-(1->4)-beta-D-Glc-(1<->1)-Cer(d18:1(4E)) + UDP-alpha-D-galactose => a neolactoside nLc4Cer(d18:1(4E)) + UDP + H(+) [RHEA:31499] PMID:9792633
  3-O-{beta-D-galactosyl-(1->3)-[6-O-sulfo-N-acetyl-beta-D-glucosaminyl-(1->6)]-N-acetyl-alpha-D-galactosaminyl}-L-seryl-[protein] + UDP-alpha-D-galactose => 3-O-{beta-D-galactosyl-(1->3)-[beta-D-galactosyl-(1->4)-6-O-sulfo-N-acetyl-beta-D-glucosaminyl-(1->6)]-N-acetyl-alpha-D-galactosaminyl}-L-seryl-[protein] + UDP + H(+) [RHEA:67948] PMID:12511560
  3-O-{beta-D-galactosyl-(1->3)-[6-O-sulfo-N-acetyl-beta-D-glucosaminyl-(1->6)]-N-acetyl-alpha-D-galactosaminyl}-L-threonyl-[protein] + UDP-alpha-D-galactose => 3-O-{beta-D-galactosyl-(1->3)-[beta-D-galactosyl-(1->4)-6-O-sulfo-N-acetyl-beta-D-glucosaminyl-(1->6)]-N-acetyl-alpha-D-galactosaminyl}-L-threonyl-[protein] + UDP + H(+) [RHEA:67872] PMID:12511560
  an N(4)-{6-O-sulfo-beta-D-GlcNAc-(1->2)-alpha-D-Man-(1->3)-[beta-D-GlcNAc-(1->2)-alpha-D-Man-(1->6)]-beta-D-Man-(1->4)-beta-D-GlcNAc-(1->4)-beta-D-GlcNAc}-L--asparaginyl-[protein] + 2 UDP-alpha-D-galactose => an N(4)-{beta-D-Gal-(1->4)-6-O-sulfo-beta-D-GlcNAc-(1->2)-alpha-D-Man-(1->3)-[beta-D-Gal-(1->4)-beta-D-GlcNAc-(1->2)-alpha-D-Man-(1->6)]-beta-D-Man-(1->4)-beta-D-GlcNAc-(1->4)-beta-D-GlcNAc}-L-asparaginyl-[protein] + 2 UDP + 2 H(+) [RHEA:84279] PMID:35939855
  Cofactors: Mn(2+)
  Regulation: Up-regulated by LALBA.
  Location: Golgi apparatus membrane; Single-pass type II membrane protein. Secreted
  Function: Galactose (Gal) transferase involved in the synthesis of terminal N-acetyllactosamine (LacNac) unit present on glycan chains of glycoproteins and glycosphingolipids (PubMed:12511560, PubMed:17690104, PubMed:32827291, PubMed:9792633). Catalyzes the transfer of Gal residue via a beta1->4 linkage from UDP-Gal to the non-reducing terminal N-acetyl glucosamine 6-O-sulfate (6-O-sulfoGlcNAc) in the linearly growing chain of both N- and O-linked keratan sulfate proteoglycans. Cooperates with B3GNT7 N-acetyl glucosamine transferase and CHST6 and CHST1 sulfotransferases to construct and elongate mono- and disulfated disaccharide units [->3Galbeta1->4(6-sulfoGlcNAcbeta)1->] and [->3(6-sulfoGalbeta)1->4(6-sulfoGlcNAcbeta)1->] within keratan sulfate polymer (PubMed:17690104). Transfers Gal residue via a beta1->4 linkage to terminal 6-O-sulfoGlcNAc within the LacNac unit of core 2 O-glycans forming 6-sulfo-sialyl-Lewis X (sLex). May contribute to the generation of sLex epitope on mucin-type glycoproteins that serve as ligands for SELL/L-selectin, a major regulator of leukocyte migration (PubMed:12511560). In the biosynthesis pathway of neolacto-series glycosphingolipids, transfers Gal residue via a beta1->4 linkage to terminal GlcNAc of a lactotriaosylceramide (Lc3Cer) acceptor to form a neolactotetraosylceramide (PubMed:9792633). Efficiently galactosylates both non-sulfated and 6-O-sulfated terminal GlcNAc moities on G0 complex-type N-glycans.
  Evidence for the pathway: curator inference (PMID:9792633)
